Organism: Synechococcus sp. (strain CC9902)

Sub-pathway: riboflavin from 2-hydroxy-3-oxobutyl phosphate and 5-amino-6-(D-ribitylamino)uracil
Step 1 of 2: 6,7-dimethyl-8-ribityllumazine synthase, gene ribH (Syncc9902_0103), UniProt Q3B0Q0, EC 2.5.1.78
  (2S)-2-hydroxy-3-oxobutyl phosphate + 5-amino-6-(D-ribitylamino)uracil = 6,7-dimethyl-8-(1-D-ribityl)lumazine + phosphate + 2 H2O + H(+) [RHEA:26152]
  Function: Catalyzes the formation of 6,7-dimethyl-8-ribityllumazine by condensation of 5-amino-6-(D-ribitylamino)uracil with 3,4-dihydroxy-2-butanone 4-phosphate. This is the penultimate step in the biosynthesis of riboflavin.
  Evidence for the pathway: by sequence model

Pathway: riboflavin biosynthesis (cofactor biosynthesis) in Synechococcus sp. (strain CC9902).
